Reactions with no subsystem in Saccharomyces cerevisiae S288C (part 15 of 15)
Subsystem of Dikicioglu2018 - Genome-scale metabolic model of Saccharomyces cerevisiae including comprehensive iron metabolism network (BioModels MODEL1709260000), a genome-scale metabolic model of Saccharomyces cerevisiae S288C. It holds 1799 reactions and 382 genes.

1661. thiamin phosphatase (r_2064)
   H2O + TMP -> phosphate + thiamine  (cytoplasm)

1662. thiaminase (r_2065)
   H2O + thiamine -> 4-amino-5-hydroxymethyl-2-methylpyrimidine + 5-(2-hydroxyethyl)-4-methylthiazole + H+  (cytoplasm)

1663. thiamine-phosphate kinase (r_2069)
   ATP + TMP -> ADP + TDP  (cytoplasm)

1664. acyl-CoA oxidase (decanoyl-CoA) (r_0120)
   decanoyl-CoA + oxygen -> hydrogen peroxide + trans-dec-2-enoyl-CoA  (peroxisome)
   Genes: POX1 [YGL205W]

1665. 2-enoyl-CoA hydratase (3-hydroxydecanoyl-CoA) (r_2248)
   trans-dec-2-enoyl-CoA + H2O -> (R)-3-hydroxydecanoyl-CoA  (peroxisome)
   Genes: FOX2 [YKR009C]
   Evidence: PMID 12697341

1666. 3-hydroxyacyl-CoA dehydrogenase (3-oxodecanoyl-CoA) (r_2266)
   (R)-3-hydroxydecanoyl-CoA + NAD -> NADH + H+ + 3-oxodecanoyl-CoA  (peroxisome)
   Genes: FOX2 [YKR009C]
   Evidence: PMID 12697341

1667. acyl-CoA oxidase (dodecanoyl-CoA) (r_0121)
   lauroyl-CoA + oxygen -> hydrogen peroxide + trans-dodec-2-enoyl-CoA  (peroxisome)
   Genes: POX1 [YGL205W]

1668. 2-enoyl-CoA hydratase (3-hydroxydodecanoyl-CoA) (r_2249)
   trans-dodec-2-enoyl-CoA + H2O -> (R)-3-hydroxylauroyl-CoA  (peroxisome)
   Genes: FOX2 [YKR009C]
   Evidence: PMID 12697341

1669. 3-hydroxyacyl-CoA dehydrogenase (3-oxododecanoyl-CoA) (r_2267)
   (R)-3-hydroxylauroyl-CoA + NAD -> NADH + H+ + 3-oxolauroyl-CoA  (peroxisome)
   Genes: FOX2 [YKR009C]
   Evidence: PMID 12697341

1670. acyl-CoA oxidase (tetradecanoyl-CoA) (r_0125)
   myristoyl-CoA + oxygen -> hydrogen peroxide + trans-tetradec-2-enoyl-CoA  (peroxisome)
   Genes: POX1 [YGL205W]

1671. 2-enoyl-CoA hydratase (3-hydroxytetradecanoyl-CoA) (r_2250)
   trans-tetradec-2-enoyl-CoA + H2O -> (S)-3-hydroxytetradecanoyl-CoA  (peroxisome)
   Genes: FOX2 [YKR009C]
   Evidence: PMID 12697341

1672. alcohol acetyltransferase (ethanol) (r_0159)
   acetyl-CoA + ethanol -> coenzyme A + ethyl acetate  (cytoplasm)
   Genes: ATF2 [YGR177C] or ATF1 [YOR377W]
   Evidence: PMID 12957907

1673. ethyl acetate-hydrolyzing esterase (r_0369)
   ethyl acetate + H2O -> acetate + ethanol + H+  (cytoplasm)
   Genes: IAH1 [YOR126C]
   Evidence: PMID 10855721

1674. catalase (r_0256)
   2 hydrogen peroxide + 1e-14 heme a -> 2 H2O + oxygen + 1e-14 heme a  (peroxisome)
   Genes: CTA1 [YDR256C]
   Evidence: PMID 9931255

1675. fatty-acid--CoA ligase (decanoate) (r_0399)
   ATP + coenzyme A + decanoate <-> AMP + decanoyl-CoA + diphosphate  (peroxisome)
   Genes: FAA2 [YER015W]

1676. peroxisomal acyl-CoA thioesterase (r_0844)
   decanoyl-CoA + H2O -> coenzyme A + decanoate + H+  (peroxisome)
   Genes: TES1 [YJR019C]
   Evidence: PMID 10092594

1677. fatty-acid--CoA ligase (dodecanoate) (r_0400)
   ATP + coenzyme A + laurate <-> AMP + diphosphate + lauroyl-CoA  (peroxisome)
   Genes: FAA2 [YER015W]

1678. peroxisomal acyl-CoA thioesterase (r_0845)
   H2O + lauroyl-CoA -> coenzyme A + H+ + laurate  (peroxisome)
   Genes: TES1 [YJR019C]
   Evidence: PMID 10092594

1679. fatty-acid--CoA ligase (octanoate) (r_0410)
   ATP + coenzyme A + octanoate <-> AMP + diphosphate + octanoyl-CoA  (peroxisome)
   Genes: FAA2 [YER015W]

1680. peroxisomal acyl-CoA thioesterase (r_0850)
   H2O + octanoyl-CoA -> coenzyme A + H+ + octanoate  (peroxisome)
   Genes: TES1 [YJR019C]
   Evidence: PMID 10092594

1681. acyl-CoA oxidase (octanoyl-CoA) (r_2238)
   octanoyl-CoA + oxygen -> hydrogen peroxide + trans-oct-2-enoyl-CoA  (peroxisome)
   Genes: POX1 [YGL205W]
   Evidence: PMID 12697341

1682. 2-enoyl-CoA hydratase (3-hydroxyoctanoyl-CoA) (r_2256)
   trans-oct-2-enoyl-CoA + H2O -> (R)-3-hydroxyoctanoyl-CoA  (peroxisome)
   Genes: FOX2 [YKR009C]
   Evidence: PMID 12697341

1683. 3-hydroxyacyl-CoA dehydrogenase (3-oxooctanoyl-CoA) (r_2273)
   (R)-3-hydroxyoctanoyl-CoA + NAD -> NADH + H+ + 3-oxooctanoyl-CoA  (peroxisome)
   Genes: FOX2 [YKR009C]
   Evidence: PMID 12697341

1684. acetyl-CoA C-acyltransferase (hexanoyl-CoA) (r_2285)
   3-oxooctanoyl-CoA + coenzyme A -> acetyl-CoA + hexanoyl-CoA  (peroxisome)
   Genes: POT1 [YIL160C]
   Evidence: PMID 12697341

1685. peroxisomal acyl-CoA thioesterase (6:0) (r_2233)
   hexanoyl-CoA + H2O -> coenzyme A + H+ + hexanoate  (peroxisome)
   Genes: TES1 [YJR019C]
   Evidence: PMID 16490786

1686. acyl-CoA oxidase (hexanoyl-CoA) (r_2237)
   hexanoyl-CoA + oxygen -> hydrogen peroxide + trans-hex-2-enoyl-CoA  (peroxisome)
   Genes: POX1 [YGL205W]
   Evidence: PMID 12697341

1687. 2-enoyl-CoA hydratase (3-hydroxyhexanoyl-CoA) (r_2255)
   trans-hex-2-enoyl-CoA + H2O -> (R)-3-hydroxyhexanoyl-CoA  (peroxisome)
   Genes: FOX2 [YKR009C]
   Evidence: PMID 12697341

1688. 3-hydroxyacyl-CoA dehydrogenase (3-oxohexanoyl-CoA) (r_2272)
   (R)-3-hydroxyhexanoyl-CoA + NAD -> NADH + H+ + 3-oxohexanoyl-CoA  (peroxisome)
   Genes: FOX2 [YKR009C]
   Evidence: PMID 12697341

1689. acetyl-CoA C-acyltransferase (butanoyl-CoA) (r_2284)
   3-oxohexanoyl-CoA + coenzyme A -> acetyl-CoA + butanoyl-CoA  (peroxisome)
   Genes: POT1 [YIL160C]
   Evidence: PMID 12697341

1690. peroxisomal acyl-CoA thioesterase (4:0) (r_2232)
   butanoyl-CoA + H2O -> coenzyme A + H+ + butyrate  (peroxisome)
   Genes: TES1 [YJR019C]
   Evidence: PMID 16490786

1691. acyl-CoA oxidase (butanoyl-CoA) (r_2236)
   butanoyl-CoA + oxygen -> hydrogen peroxide + trans-but-2-enoyl-CoA  (peroxisome)
   Genes: POX1 [YGL205W]
   Evidence: PMID 12697341

1692. 2-enoyl-CoA hydratase (3-hydroxybutanoyl-CoA) (r_2254)
   trans-but-2-enoyl-CoA + H2O -> (R)-3-hydroxybutanoyl-CoA  (peroxisome)
   Genes: FOX2 [YKR009C]
   Evidence: PMID 12697341

1693. 3-hydroxyacyl-CoA dehydrogenase (3-oxobutanoyl-CoA) (r_2271)
   (R)-3-hydroxybutanoyl-CoA + NAD -> NADH + H+ + acetoacetyl-CoA  (peroxisome)
   Genes: FOX2 [YKR009C]
   Evidence: PMID 12697341

1694. acetyl-CoA C-acyltransferase (acetyl-CoA) (r_2283)
   acetoacetyl-CoA + coenzyme A -> 2 acetyl-CoA  (peroxisome)
   Genes: POT1 [YIL160C]
   Evidence: PMID 12697341

1695. fatty-acid--CoA ligase (tetradecanoate) (r_0412)
   ATP + coenzyme A + myristate <-> AMP + diphosphate + myristoyl-CoA  (peroxisome)
   Genes: FAA2 [YER015W]

1696. peroxisomal acyl-CoA thioesterase (r_0848)
   H2O + myristoyl-CoA -> coenzyme A + H+ + myristate  (peroxisome)
   Genes: TES1 [YJR019C]
   Evidence: PMID 10092594

1697. glycine-cleavage complex (lipoamide) (r_0504)
   H+ + L-glycine + lipoamide -> carbon dioxide + S(8)-aminomethyldihydrolipoamide  (mitochondrion)
   Genes: GCV3 [YAL044C] and GCV1 [YDR019C] and LPD1 [YFL018C] and GCV2 [YMR189W]

1698. glycine-cleavage system (lipoamide) (r_0509)
   S(8)-aminomethyldihydrolipoamide + THF -> 5,10-methylenetetrahydrofolate + ammonium + dihydrolipoamide  (mitochondrion)
   Genes: GCV3 [YAL044C] and GCV1 [YDR019C] and LPD1 [YFL018C] and GCV2 [YMR189W]

1699. glycine-cleavage complex (lipoamide) (r_0505)
   dihydrolipoamide + NAD -> H+ + lipoamide + NADH  (mitochondrion)
   Genes: (GCV3 [YAL044C] and GCV1 [YDR019C] and LPD1 [YFL018C] and GCV2 [YMR189W]) or (KGD2 [YDR148C] and LPD1 [YFL018C] and KGD1 [YIL125W])

1700. oxoglutarate dehydrogenase (lipoamide) (r_0832)
   2-oxoglutarate + H+ + lipoamide -> carbon dioxide + S(8)-succinyldihydrolipoamide  (mitochondrion)
   Genes: KGD2 [YDR148C] and LPD1 [YFL018C] and KGD1 [YIL125W]
   Evidence: PMID 10224250

1701. oxoglutarate dehydrogenase (dihydrolipoamide S-succinyltransferase) (r_0831)
   coenzyme A + S(8)-succinyldihydrolipoamide -> dihydrolipoamide + succinyl-CoA  (mitochondrion)
   Genes: KGD2 [YDR148C] and LPD1 [YFL018C] and KGD1 [YIL125W]
   Evidence: PMID 2178788

1702. tetrahydrofolate aminomethyltransferase (r_1030)
   5,10-methenyl-THF + H2O -> 5-formyltetrahydrofolic acid + H+  (mitochondrion)
   Genes: GCV3 [YAL044C] and GCV1 [YDR019C] and LPD1 [YFL018C] and GCV2 [YMR189W]

1703. 5-formethyltetrahydrofolate cyclo-ligase (r_1623)
   5-formyltetrahydrofolic acid + ATP -> 5,10-methenyl-THF + ADP + phosphate  (mitochondrion)

1704. 5'-nucleotidase (GMP) (r_1619)
   GMP + H2O -> guanosine + phosphate  (cytoplasm)
   Genes: PHM8 [YER037W]
   Evidence: PMID 23670538

1705. guanosine kinase (r_1821)
   ATP + guanosine -> ADP + GMP + H+  (cytoplasm)

1706. fatty-acid--CoA ligase (hexadecenoate), peroxisome (r_2206)
   ATP + coenzyme A + palmitoleate <-> AMP + diphosphate + palmitoleoyl-CoA  (peroxisome)
   Genes: FAA2 [YER015W]
   Evidence: PMID 22345606

1707. peroxisomal acyl-CoA thioesterase (16:1) (r_2234)
   palmitoleoyl-CoA + H2O -> coenzyme A + H+ + palmitoleate  (peroxisome)
   Genes: TES1 [YJR019C]
   Evidence: PMID 16490786

1708. acyl-CoA oxidase (palmitoleoyl-CoA) (r_2242)
   palmitoleoyl-CoA + oxygen -> hydrogen peroxide + trans-2,cis-9-hexadecadienoyl-CoA  (peroxisome)
   Genes: POX1 [YGL205W]
   Evidence: PMID 12697341

1709. 2-enoyl-CoA hydratase (3-hydroxy-cis-hexadec-9-enoyl-CoA) (r_2260)
   trans-2,cis-9-hexadecadienoyl-CoA + H2O -> (R)-3-hydroxy-cis-hexadec-9-enoyl-CoA  (peroxisome)
   Genes: FOX2 [YKR009C]
   Evidence: PMID 12697341

1710. 3-hydroxyacyl-CoA dehydrogenase (3-oxo-cis-hexadec-9-enoyl-CoA) (r_2277)
   (R)-3-hydroxy-cis-hexadec-9-enoyl-CoA + NAD -> NADH + H+ + 3-oxo-cis-hexadec-9-enoyl-CoA  (peroxisome)
   Genes: FOX2 [YKR009C]
   Evidence: PMID 12697341

1711. acetyl-CoA C-acyltransferase (cis-tetradec-7-enoyl-CoA) (r_2289)
   3-oxo-cis-hexadec-9-enoyl-CoA + coenzyme A -> acetyl-CoA + cis-tetradec-7-enoyl-CoA  (peroxisome)
   Genes: POT1 [YIL160C]
   Evidence: PMID 12697341

1712. acyl-CoA oxidase (cis-tetradec-7-enoyl-CoA) (r_2243)
   cis-tetradec-7-enoyl-CoA + oxygen -> hydrogen peroxide + trans-2,cis-7-tetradecadienoyl-CoA  (peroxisome)
   Genes: POX1 [YGL205W]
   Evidence: PMID 12697341

1713. 2-enoyl-CoA hydratase (3-hydroxy-cis-tetradec-7-enoyl-CoA) (r_2261)
   trans-2,cis-7-tetradecadienoyl-CoA + H2O -> (R)-3-hydroxy-cis-tetradec-7-enoyl-CoA  (peroxisome)
   Genes: FOX2 [YKR009C]
   Evidence: PMID 12697341

1714. 3-hydroxyacyl-CoA dehydrogenase (3-oxo-cis-tetradec-7-enoyl-CoA) (r_2278)
   (R)-3-hydroxy-cis-tetradec-7-enoyl-CoA + NAD -> NADH + H+ + 3-oxo-cis-tetradec-7-enoyl-CoA  (peroxisome)
   Genes: FOX2 [YKR009C]
   Evidence: PMID 12697341

1715. acetyl-CoA C-acyltransferase (cis-dodec-5-enoyl-CoA) (r_2290)
   3-oxo-cis-tetradec-7-enoyl-CoA + coenzyme A -> acetyl-CoA + cis-dodec-5-enoyl-CoA  (peroxisome)
   Genes: POT1 [YIL160C]
   Evidence: PMID 12697341

1716. acyl-CoA oxidase (cis-dodec-5-enoyl-CoA) (r_2244)
   cis-dodec-5-enoyl-CoA + oxygen -> hydrogen peroxide + trans-2,cis-5-dodecadienoyl-CoA  (peroxisome)
   Genes: POX1 [YGL205W]
   Evidence: PMID 12697341

1717. 2-enoyl-CoA hydratase (3-hydroxy-cis-dodec-5-enoyl-CoA) (r_2262)
   trans-2,cis-5-dodecadienoyl-CoA + H2O -> (R)-3-hydroxy-cis-dodec-5-enoyl-CoA  (peroxisome)
   Genes: FOX2 [YKR009C]
   Evidence: PMID 12697341

1718. 3-hydroxyacyl-CoA dehydrogenase (3-oxo-cis-dodec-5-enoyl-CoA) (r_2279)
   (R)-3-hydroxy-cis-dodec-5-enoyl-CoA + NAD -> NADH + H+ + 3-oxo-cis-dodec-5-enoyl-CoA  (peroxisome)
   Genes: FOX2 [YKR009C]
   Evidence: PMID 12697341

1719. acetyl-CoA C-acyltransferase (cis-dec-3-enoyl-CoA) (r_2291)
   3-oxo-cis-dodec-5-enoyl-CoA + coenzyme A -> acetyl-CoA + cis-dec-3-enoyl-CoA  (peroxisome)
   Genes: POT1 [YIL160C]
   Evidence: PMID 12697341

1720. delta3,delta2-enoyl-CoA isomerase (cis-dec-3-enoyl-CoA) (r_2295)
   cis-dec-3-enoyl-CoA -> trans-dec-2-enoyl-CoA  (peroxisome)
   Genes: ECI1 [YLR284C]
   Evidence: PMID 12697341

1721. delta3,delta2-enoyl-CoA isomerase (trans-2,cis-5-dodecadienoyl-CoA) (r_2296)
   trans-2,cis-5-dodecadienoyl-CoA -> trans-3,cis-5-dodecadienoyl-CoA  (peroxisome)
   Genes: ECI1 [YLR284C]
   Evidence: PMID 12697341

1722. delta(3,5)-delta(2,4)-dienoyl-CoA isomerase (trans-3,cis-5-dodecadienoyl-CoA) (r_2301)
   trans-3,cis-5-dodecadienoyl-CoA -> trans-2,trans-4-dodecadienoyl-CoA  (peroxisome)
   Genes: DCI1 [YOR180C]
   Evidence: PMID 12697341

1723. 2,4-dienoyl-CoA reductase (trans-2,trans-4-dodecadienoyl-CoA) (r_2303)
   trans-2,trans-4-dodecadienoyl-CoA + NADPH + H+ -> trans-dodec-3-enoyl-CoA + NADP(+)  (peroxisome)
   Genes: SPS19 [YNL202W]
   Evidence: PMID 12697341

1724. delta3,delta2-enoyl-CoA isomerase (trans-dodec-3-enoyl-CoA) (r_2297)
   trans-dodec-3-enoyl-CoA -> trans-dodec-2-enoyl-CoA  (peroxisome)
   Genes: ECI1 [YLR284C]
   Evidence: PMID 12697341

1725. fatty-acid--CoA ligase (octadecenoate), peroxisome (r_2208)
   ATP + coenzyme A + oleate <-> AMP + diphosphate + oleoyl-CoA  (peroxisome)
   Genes: FAA2 [YER015W]
   Evidence: PMID 22345606

1726. peroxisomal acyl-CoA thioesterase (18:1) (r_2235)
   oleoyl-CoA + H2O -> coenzyme A + H+ + oleate  (peroxisome)
   Genes: TES1 [YJR019C]
   Evidence: PMID 16490786

1727. acyl-CoA oxidase (oleoyl-CoA) (r_2245)
   oleoyl-CoA + oxygen -> hydrogen peroxide + trans-2,cis-9-octadecadienoyl-CoA  (peroxisome)
   Genes: POX1 [YGL205W]
   Evidence: PMID 12697341

1728. 2-enoyl-CoA hydratase (3-hydroxy-cis-octadec-9-enoyl-CoA) (r_2263)
   trans-2,cis-9-octadecadienoyl-CoA + H2O -> (R)-3-hydroxy-cis-octadec-9-enoyl-CoA  (peroxisome)
   Genes: FOX2 [YKR009C]
   Evidence: PMID 12697341

1729. 3-hydroxyacyl-CoA dehydrogenase (3-oxo-cis-octadec-9-enoyl-CoA) (r_2280)
   (R)-3-hydroxy-cis-octadec-9-enoyl-CoA + NAD -> NADH + H+ + 3-oxo-cis-octadec-9-enoyl-CoA  (peroxisome)
   Genes: FOX2 [YKR009C]
   Evidence: PMID 12697341

1730. acetyl-CoA C-acyltransferase (cis-hexadec-7-enoyl-CoA) (r_2292)
   3-oxo-cis-octadec-9-enoyl-CoA + coenzyme A -> acetyl-CoA + cis-hexadec-7-enoyl-CoA  (peroxisome)
   Genes: POT1 [YIL160C]
   Evidence: PMID 12697341

1731. acyl-CoA oxidase (cis-hexadec-7-enoyl-CoA) (r_2246)
   cis-hexadec-7-enoyl-CoA + oxygen -> hydrogen peroxide + trans-2,cis-7-hexadecadienoyl-CoA  (peroxisome)
   Genes: POX1 [YGL205W]
   Evidence: PMID 12697341

1732. 2-enoyl-CoA hydratase (3-hydroxy-cis-hexadec-7-enoyl-CoA) (r_2264)
   trans-2,cis-7-hexadecadienoyl-CoA + H2O -> (R)-3-hydroxy-cis-hexadec-7-enoyl-CoA  (peroxisome)
   Genes: FOX2 [YKR009C]
   Evidence: PMID 12697341

1733. 3-hydroxyacyl-CoA dehydrogenase (3-oxo-cis-hexadec-7-enoyl-CoA) (r_2281)
   (R)-3-hydroxy-cis-hexadec-7-enoyl-CoA + NAD -> NADH + H+ + 3-oxo-cis-hexadec-7-enoyl-CoA  (peroxisome)
   Genes: FOX2 [YKR009C]
   Evidence: PMID 12697341

1734. acetyl-CoA C-acyltransferase (cis-tetradec-5-enoyl-CoA) (r_2293)
   3-oxo-cis-hexadec-7-enoyl-CoA + coenzyme A -> acetyl-CoA + cis-tetradec-5-enoyl-CoA  (peroxisome)
   Genes: POT1 [YIL160C]
   Evidence: PMID 12697341

1735. acyl-CoA oxidase (cis-tetradec-5-enoyl-CoA) (r_2247)
   cis-tetradec-5-enoyl-CoA + oxygen -> hydrogen peroxide + trans-2,cis-5-tetradecadienoyl-CoA  (peroxisome)
   Genes: POX1 [YGL205W]
   Evidence: PMID 12697341

1736. 2-enoyl-CoA hydratase (3-hydroxy-cis-tetradec-5-enoyl-CoA) (r_2265)
   trans-2,cis-5-tetradecadienoyl-CoA + H2O -> (R)-3-hydroxy-cis-tetradec-5-enoyl-CoA  (peroxisome)
   Genes: FOX2 [YKR009C]
   Evidence: PMID 12697341

1737. 3-hydroxyacyl-CoA dehydrogenase (3-oxo-cis-tetradec-5-enoyl-CoA) (r_2282)
   (R)-3-hydroxy-cis-tetradec-5-enoyl-CoA + NAD -> NADH + H+ + 3-oxo-cis-tetradec-5-enoyl-CoA  (peroxisome)
   Genes: FOX2 [YKR009C]
   Evidence: PMID 12697341

1738. acetyl-CoA C-acyltransferase (cis-dodec-3-enoyl-CoA) (r_2294)
   3-oxo-cis-tetradec-5-enoyl-CoA + coenzyme A -> acetyl-CoA + cis-dodec-3-enoyl-CoA  (peroxisome)
   Genes: POT1 [YIL160C]
   Evidence: PMID 12697341

1739. delta3,delta2-enoyl-CoA isomerase (cis-dodec-3-enoyl-CoA) (r_2298)
   cis-dodec-3-enoyl-CoA -> trans-dodec-2-enoyl-CoA  (peroxisome)
   Genes: ECI1 [YLR284C]
   Evidence: PMID 12697341

1740. delta3,delta2-enoyl-CoA isomerase (trans-2,cis-5-tetradecadienoyl-CoA) (r_2299)
   trans-2,cis-5-tetradecadienoyl-CoA -> trans-3,cis-5-tetradecadienoyl-CoA  (peroxisome)
   Genes: ECI1 [YLR284C]
   Evidence: PMID 12697341

1741. delta(3,5)-delta(2,4)-dienoyl-CoA isomerase (trans-3,cis-5-tetradecadienoyl-CoA) (r_2302)
   trans-3,cis-5-tetradecadienoyl-CoA -> trans-2,trans-4-tetradecadienoyl-CoA  (peroxisome)
   Genes: DCI1 [YOR180C]
   Evidence: PMID 12697341

1742. 2,4-dienoyl-CoA reductase (trans-2,trans-4-tetradecadienoyl-CoA) (r_2304)
   trans-2,trans-4-tetradecadienoyl-CoA + NADPH + H+ -> trans-tetradec-3-enoyl-CoA + NADP(+)  (peroxisome)
   Genes: SPS19 [YNL202W]
   Evidence: PMID 12697341

1743. delta3,delta2-enoyl-CoA isomerase (trans-tetradec-3-enoyl-CoA) (r_2300)
   trans-tetradec-3-enoyl-CoA -> trans-tetradec-2-enoyl-CoA  (peroxisome)
   Genes: ECI1 [YLR284C]
   Evidence: PMID 12697341

1744. PA phosphatase (1-16:0, 2-16:1), vacuolar membrane (r_2352)
   phosphatidate (1-16:0, 2-16:1) + H2O -> phosphate + diglyceride (1-16:0, 2-16:1)  (vacuolar membrane)
   Genes: DPP1 [YDR284C]
   Evidence: PMID 22345606

1745. PA phosphatase (1-16:0, 2-18:1), vacuolar membrane (r_2353)
   phosphatidate (1-16:0, 2-18:1) + H2O -> phosphate + diglyceride (1-16:0, 2-18:1)  (vacuolar membrane)
   Genes: DPP1 [YDR284C]
   Evidence: PMID 22345606

1746. PA phosphatase (1-16:1, 2-16:1), vacuolar membrane (r_2354)
   phosphatidate (1-16:1, 2-16:1) + H2O -> phosphate + diglyceride (1-16:1, 2-16:1)  (vacuolar membrane)
   Genes: DPP1 [YDR284C]
   Evidence: PMID 22345606

1747. PA phosphatase (1-16:1, 2-18:1), vacuolar membrane (r_2355)
   phosphatidate (1-16:1, 2-18:1) + H2O -> phosphate + diglyceride (1-16:1, 2-18:1)  (vacuolar membrane)
   Genes: DPP1 [YDR284C]
   Evidence: PMID 22345606

1748. PA phosphatase (1-18:0, 2-16:1), vacuolar membrane (r_2356)
   phosphatidate (1-18:0, 2-16:1) + H2O -> phosphate + diglyceride (1-18:0, 2-16:1)  (vacuolar membrane)
   Genes: DPP1 [YDR284C]
   Evidence: PMID 22345606

1749. PA phosphatase (1-18:0, 2-18:1), vacuolar membrane (r_2357)
   phosphatidate (1-18:0, 2-18:1) + H2O -> phosphate + diglyceride (1-18:0, 2-18:1)  (vacuolar membrane)
   Genes: DPP1 [YDR284C]
   Evidence: PMID 22345606

1750. PA phosphatase (1-18:1, 2-16:1), vacuolar membrane (r_2358)
   phosphatidate (1-18:1, 2-16:1) + H2O -> phosphate + diglyceride (1-18:1, 2-16:1)  (vacuolar membrane)
   Genes: DPP1 [YDR284C]
   Evidence: PMID 22345606

1751. PA phosphatase (1-18:1, 2-18:1), vacuolar membrane (r_2359)
   phosphatidate (1-18:1, 2-18:1) + H2O -> phosphate + diglyceride (1-18:1, 2-18:1)  (vacuolar membrane)
   Genes: DPP1 [YDR284C]
   Evidence: PMID 22345606

1752. PA phosphatase (1-16:0, 2-16:1), Golgi membrane (r_2360)
   phosphatidate (1-16:0, 2-16:1) + H2O -> phosphate + diglyceride (1-16:0, 2-16:1)  (Golgi membrane)
   Genes: LPP1 [YDR503C]
   Evidence: PMID 22345606

1753. PA phosphatase (1-16:0, 2-18:1), Golgi membrane (r_2361)
   phosphatidate (1-16:0, 2-18:1) + H2O -> phosphate + diglyceride (1-16:0, 2-18:1)  (Golgi membrane)
   Genes: LPP1 [YDR503C]
   Evidence: PMID 22345606

1754. PA phosphatase (1-16:1, 2-16:1), Golgi membrane (r_2362)
   phosphatidate (1-16:1, 2-16:1) + H2O -> phosphate + diglyceride (1-16:1, 2-16:1)  (Golgi membrane)
   Genes: LPP1 [YDR503C]
   Evidence: PMID 22345606

1755. PA phosphatase (1-16:1, 2-18:1), Golgi membrane (r_2363)
   phosphatidate (1-16:1, 2-18:1) + H2O -> phosphate + diglyceride (1-16:1, 2-18:1)  (Golgi membrane)
   Genes: LPP1 [YDR503C]
   Evidence: PMID 22345606

1756. PA phosphatase (1-18:0, 2-16:1), Golgi membrane (r_2364)
   phosphatidate (1-18:0, 2-16:1) + H2O -> phosphate + diglyceride (1-18:0, 2-16:1)  (Golgi membrane)
   Genes: LPP1 [YDR503C]
   Evidence: PMID 22345606

1757. PA phosphatase (1-18:0, 2-18:1), Golgi membrane (r_2365)
   phosphatidate (1-18:0, 2-18:1) + H2O -> phosphate + diglyceride (1-18:0, 2-18:1)  (Golgi membrane)
   Genes: LPP1 [YDR503C]
   Evidence: PMID 22345606

1758. PA phosphatase (1-18:1, 2-16:1), Golgi membrane (r_2366)
   phosphatidate (1-18:1, 2-16:1) + H2O -> phosphate + diglyceride (1-18:1, 2-16:1)  (Golgi membrane)
   Genes: LPP1 [YDR503C]
   Evidence: PMID 22345606

1759. PA phosphatase (1-18:1, 2-18:1), Golgi membrane (r_2367)
   phosphatidate (1-18:1, 2-18:1) + H2O -> phosphate + diglyceride (1-18:1, 2-18:1)  (Golgi membrane)
   Genes: LPP1 [YDR503C]
   Evidence: PMID 22345606

1760. DGPP phosphatase (1-16:0, 2-16:1), vacuolar membrane (r_3224)
   1,2-diacylglycerol 3-diphosphate (1-16:0, 2-16:1) + H2O -> phosphatidate (1-16:0, 2-16:1) + phosphate + H+  (vacuolar membrane)
   Genes: DPP1 [YDR284C]
   Evidence: PMID 22345606

1761. PA kinase (1-16:0, 2-16:1), vacuolar membrane (r_3340)
   phosphatidate (1-16:0, 2-16:1) + ATP <-> 1,2-diacylglycerol 3-diphosphate (1-16:0, 2-16:1) + ADP  (vacuolar membrane)

1762. DGPP phosphatase (1-16:1, 2-16:1), vacuolar membrane (r_3225)
   1,2-diacylglycerol 3-diphosphate (1-16:1, 2-16:1) + H2O -> phosphatidate (1-16:1, 2-16:1) + phosphate + H+  (vacuolar membrane)
   Genes: DPP1 [YDR284C]
   Evidence: PMID 22345606

1763. PA kinase (1-16:1, 2-16:1), vacuolar membrane (r_3341)
   phosphatidate (1-16:1, 2-16:1) + ATP <-> 1,2-diacylglycerol 3-diphosphate (1-16:1, 2-16:1) + ADP  (vacuolar membrane)

1764. DGPP phosphatase (1-18:0, 2-16:1), vacuolar membrane (r_3226)
   1,2-diacylglycerol 3-diphosphate (1-18:0, 2-16:1) + H2O -> phosphatidate (1-18:0, 2-16:1) + phosphate + H+  (vacuolar membrane)
   Genes: DPP1 [YDR284C]
   Evidence: PMID 22345606

1765. PA kinase (1-18:0, 2-16:1), vacuolar membrane (r_3342)
   phosphatidate (1-18:0, 2-16:1) + ATP <-> 1,2-diacylglycerol 3-diphosphate (1-18:0, 2-16:1) + ADP  (vacuolar membrane)

1766. DGPP phosphatase (1-18:1, 2-16:1), vacuolar membrane (r_3227)
   1,2-diacylglycerol 3-diphosphate (1-18:1, 2-16:1) + H2O -> phosphatidate (1-18:1, 2-16:1) + phosphate + H+  (vacuolar membrane)
   Genes: DPP1 [YDR284C]
   Evidence: PMID 22345606

1767. PA kinase (1-18:1, 2-16:1), vacuolar membrane (r_3343)
   phosphatidate (1-18:1, 2-16:1) + ATP <-> 1,2-diacylglycerol 3-diphosphate (1-18:1, 2-16:1) + ADP  (vacuolar membrane)

1768. DGPP phosphatase (1-16:0, 2-18:1), vacuolar membrane (r_3228)
   1,2-diacylglycerol 3-diphosphate (1-16:0, 2-18:1) + H2O -> phosphatidate (1-16:0, 2-18:1) + phosphate + H+  (vacuolar membrane)
   Genes: DPP1 [YDR284C]
   Evidence: PMID 22345606

1769. PA kinase (1-16:0, 2-18:1), vacuolar membrane (r_3344)
   phosphatidate (1-16:0, 2-18:1) + ATP <-> 1,2-diacylglycerol 3-diphosphate (1-16:0, 2-18:1) + ADP  (vacuolar membrane)

1770. DGPP phosphatase (1-16:1, 2-18:1), vacuolar membrane (r_3229)
   1,2-diacylglycerol 3-diphosphate (1-16:1, 2-18:1) + H2O -> phosphatidate (1-16:1, 2-18:1) + phosphate + H+  (vacuolar membrane)
   Genes: DPP1 [YDR284C]
   Evidence: PMID 22345606

1771. PA kinase (1-16:1, 2-18:1), vacuolar membrane (r_3345)
   phosphatidate (1-16:1, 2-18:1) + ATP <-> 1,2-diacylglycerol 3-diphosphate (1-16:1, 2-18:1) + ADP  (vacuolar membrane)

1772. DGPP phosphatase (1-18:0, 2-18:1), vacuolar membrane (r_3230)
   1,2-diacylglycerol 3-diphosphate (1-18:0, 2-18:1) + H2O -> phosphatidate (1-18:0, 2-18:1) + phosphate + H+  (vacuolar membrane)
   Genes: DPP1 [YDR284C]
   Evidence: PMID 22345606

1773. PA kinase (1-18:0, 2-18:1), vacuolar membrane (r_3346)
   phosphatidate (1-18:0, 2-18:1) + ATP <-> 1,2-diacylglycerol 3-diphosphate (1-18:0, 2-18:1) + ADP  (vacuolar membrane)

1774. DGPP phosphatase (1-18:1, 2-18:1), vacuolar membrane (r_3231)
   1,2-diacylglycerol 3-diphosphate (1-18:1, 2-18:1) + H2O -> phosphatidate (1-18:1, 2-18:1) + phosphate + H+  (vacuolar membrane)
   Genes: DPP1 [YDR284C]
   Evidence: PMID 22345606

1775. PA kinase (1-18:1, 2-18:1), vacuolar membrane (r_3347)
   phosphatidate (1-18:1, 2-18:1) + ATP <-> 1,2-diacylglycerol 3-diphosphate (1-18:1, 2-18:1) + ADP  (vacuolar membrane)

1776. DGPP phosphatase (1-16:0, 2-16:1), Golgi membrane (r_3232)
   1,2-diacylglycerol 3-diphosphate (1-16:0, 2-16:1) + H2O -> phosphatidate (1-16:0, 2-16:1) + phosphate + H+  (Golgi membrane)
   Genes: LPP1 [YDR503C]
   Evidence: PMID 22345606

1777. PA kinase (1-16:0, 2-16:1), Golgi membrane (r_3332)
   phosphatidate (1-16:0, 2-16:1) + ATP <-> 1,2-diacylglycerol 3-diphosphate (1-16:0, 2-16:1) + ADP  (Golgi membrane)

1778. DGPP phosphatase (1-16:1, 2-16:1), Golgi membrane (r_3233)
   1,2-diacylglycerol 3-diphosphate (1-16:1, 2-16:1) + H2O -> phosphatidate (1-16:1, 2-16:1) + phosphate + H+  (Golgi membrane)
   Genes: LPP1 [YDR503C]
   Evidence: PMID 22345606

1779. PA kinase (1-16:1, 2-16:1), Golgi membrane (r_3333)
   phosphatidate (1-16:1, 2-16:1) + ATP <-> 1,2-diacylglycerol 3-diphosphate (1-16:1, 2-16:1) + ADP  (Golgi membrane)

1780. DGPP phosphatase (1-18:0, 2-16:1), Golgi membrane (r_3234)
   1,2-diacylglycerol 3-diphosphate (1-18:0, 2-16:1) + H2O -> phosphatidate (1-18:0, 2-16:1) + phosphate + H+  (Golgi membrane)
   Genes: LPP1 [YDR503C]
   Evidence: PMID 22345606

1781. PA kinase (1-18:0, 2-16:1), Golgi membrane (r_3334)
   phosphatidate (1-18:0, 2-16:1) + ATP <-> 1,2-diacylglycerol 3-diphosphate (1-18:0, 2-16:1) + ADP  (Golgi membrane)

1782. DGPP phosphatase (1-18:1, 2-16:1), Golgi membrane (r_3235)
   1,2-diacylglycerol 3-diphosphate (1-18:1, 2-16:1) + H2O -> phosphatidate (1-18:1, 2-16:1) + phosphate + H+  (Golgi membrane)
   Genes: LPP1 [YDR503C]
   Evidence: PMID 22345606

1783. PA kinase (1-18:1, 2-16:1), Golgi membrane (r_3335)
   phosphatidate (1-18:1, 2-16:1) + ATP <-> 1,2-diacylglycerol 3-diphosphate (1-18:1, 2-16:1) + ADP  (Golgi membrane)

1784. DGPP phosphatase (1-16:0, 2-18:1), Golgi membrane (r_3236)
   1,2-diacylglycerol 3-diphosphate (1-16:0, 2-18:1) + H2O -> phosphatidate (1-16:0, 2-18:1) + phosphate + H+  (Golgi membrane)
   Genes: LPP1 [YDR503C]
   Evidence: PMID 22345606

1785. PA kinase (1-16:0, 2-18:1), Golgi membrane (r_3336)
   phosphatidate (1-16:0, 2-18:1) + ATP <-> 1,2-diacylglycerol 3-diphosphate (1-16:0, 2-18:1) + ADP  (Golgi membrane)

1786. DGPP phosphatase (1-16:1, 2-18:1), Golgi membrane (r_3237)
   1,2-diacylglycerol 3-diphosphate (1-16:1, 2-18:1) + H2O -> phosphatidate (1-16:1, 2-18:1) + phosphate + H+  (Golgi membrane)
   Genes: LPP1 [YDR503C]
   Evidence: PMID 22345606

1787. PA kinase (1-16:1, 2-18:1), Golgi membrane (r_3337)
   phosphatidate (1-16:1, 2-18:1) + ATP <-> 1,2-diacylglycerol 3-diphosphate (1-16:1, 2-18:1) + ADP  (Golgi membrane)

1788. DGPP phosphatase (1-18:0, 2-18:1), Golgi membrane (r_3238)
   1,2-diacylglycerol 3-diphosphate (1-18:0, 2-18:1) + H2O -> phosphatidate (1-18:0, 2-18:1) + phosphate + H+  (Golgi membrane)
   Genes: LPP1 [YDR503C]
   Evidence: PMID 22345606

1789. PA kinase (1-18:0, 2-18:1), Golgi membrane (r_3338)
   phosphatidate (1-18:0, 2-18:1) + ATP <-> 1,2-diacylglycerol 3-diphosphate (1-18:0, 2-18:1) + ADP  (Golgi membrane)

1790. DGPP phosphatase (1-18:1, 2-18:1), Golgi membrane (r_3239)
   1,2-diacylglycerol 3-diphosphate (1-18:1, 2-18:1) + H2O -> phosphatidate (1-18:1, 2-18:1) + phosphate + H+  (Golgi membrane)
   Genes: LPP1 [YDR503C]
   Evidence: PMID 22345606

1791. PA kinase (1-18:1, 2-18:1), Golgi membrane (r_3339)
   phosphatidate (1-18:1, 2-18:1) + ATP <-> 1,2-diacylglycerol 3-diphosphate (1-18:1, 2-18:1) + ADP  (Golgi membrane)

1792. ferric reductase (r_1296)
   ironIII + FMN + NADPH + 1e-14 heme a -> ironII + NADP + FMNH2 + 1e-14 heme a  (vacuole)
   Genes: FRE6 [YLL051C]
   Evidence: PMID 8436123

1793. ferric reduction of the xenosiderophore at the cell envelope (r_1334)
   coprogenFeIII + NADPH + FMN + 1e-14 heme a -> coprogen + ironII + NADP + FMNH2 + 1e-14 heme a  (cell envelope)
   Genes: (FRE1 [YLR214W] or FRE2 [YKL220C] or FRE3 [YOR381W] or FRE4 [YNR060W]) and (FIT1 [YDR534C] or FIT2 [YOR382W] or FIT3 [YOR383C])
   Evidence: PMID 8436123, 11120744

1794. ferric reduction of the xenosiderophore at the cell envelope (r_1337)
   ferrichromeFeIII + NADPH + FMN + 1e-14 heme a -> ferrichrome + ironII + NADP + FMNH2 + 1e-14 heme a  (cell envelope)
   Genes: (FRE1 [YLR214W] or FRE2 [YKL220C] or FRE3 [YOR381W] or FRE4 [YNR060W]) and (FIT1 [YDR534C] or FIT2 [YOR382W] or FIT3 [YOR383C])
   Evidence: PMID 8436123, 11120744

1795. ferric reduction of the xenosiderophore at the cell envelope (r_1340)
   TAFCFeIII + NADPH + FMN + 1e-14 heme a -> TAFC + ironII + NADP + FMNH2 + 1e-14 heme a  (cell envelope)
   Genes: (FRE1 [YLR214W] or FRE2 [YKL220C] or FRE3 [YOR381W] or FRE4 [YNR060W]) and (FIT1 [YDR534C] or FIT2 [YOR382W] or FIT3 [YOR383C])
   Evidence: PMID 8436123, 11120744

1796. ferric reduction of the xenosiderophore at the cell envelope (r_1343)
   enterobactinFeIII + NADPH + FMN + 1e-14 heme a -> enterobactin + ironII + NADP + FMNH2 + 1e-14 heme a  (cell envelope)
   Genes: (FRE1 [YLR214W] or FRE2 [YKL220C] or FRE3 [YOR381W] or FRE4 [YNR060W]) and (FIT1 [YDR534C] or FIT2 [YOR382W] or FIT3 [YOR383C])
   Evidence: PMID 8436123, 11120744

1797. ferric reduction of the xenosiderophore at the cell envelope (r_1346)
   ferrioxamineBFeII + NADPH + FMN + 1e-14 heme a -> ferrioxamineB + ironII + NADP + FMNH2 + 1e-14 heme a  (cell envelope)
   Genes: (FRE1 [YLR214W] or FRE2 [YKL220C] or FRE3 [YOR381W] or FRE4 [YNR060W]) and (FIT1 [YDR534C] or FIT2 [YOR382W] or FIT3 [YOR383C])
   Evidence: PMID 8436123, 11120744

1798. 5'-nucleotidase (dTMP) (r_1617)
   dTMP + H2O -> phosphate + thymidine  (cytoplasm)

1799. thymidine kinase (ATP:thymidine) (r_2074)
   ATP + thymidine -> ADP + dTMP + H+  (cytoplasm)